Relations of Homo sapiens MIR4253 in Comparative Toxicogenomics Database, through Pathway Commons

MIR4253 is affected by Silver [PMID 26551752].